Regulation of biomechanical signals by NFKB transcription factors in chondrocytes
Regulation of biomechanical signals by NF-κB transcription factors in chondrocytes. Mirela Anghelina, et al. Biorheology. ;45(3-4):245-256. PMC4948992

Schematic respresentation of the mechanisms of intracellular actions of dynamic tensile strain. (a) Cyclic/dynamic tensile strain of low magnitudes (CTS-L) suppresses IL-1β induced proinflammatory gene induction by intercepting salient steps in the NF-κB signaling cascade to inhibit its transcriptional activity. (i) CTS inhibits TAK1 activation, the point of convergence of signals generated by IL-1β, TNF-α or LPS, to subsequently inhibit IKK. Inhibition of IKK activation leads to suppression of phosphorylation and degradation of I-κBα and I-κBβ. This is followed by the failure of NF-κB dissociation from I-κBα and I-κBβ and thus inhibition of its nuclear translocation. (ii) At the initial stages of IL-1β-mediated activation of cells, CTS-L upregulates I-κBα nuclear translocation to prevent NF-κB binding to the DNA and facilitate export of nuclear NF-κB, that may enter the nucleus. (iii) CTS also suppresses IL-1β-induced I-κBα and I-κBβ mRNA expression. These actions collectively inhibit proinflammatory gene induction as well as expression of molecules involved in NF-κB signaling cascade to suppress inflammation. Thin arrows indicate NF-κB signaling pathway activated by IL-1β. The stop arrows indicate the points where CTS-L intercepts the NF-κB signaling cascade. The arrows in I-κBα/NF-κB shuttling circle show the mechanisms by which I-κBα shuttles the NF-κB out of the nucleus. (b) Cyclic/dynamic tensile strain of high magnitudes (DTS-H) upregulates proinflammatory gene transcription by inducing I-κBα and I-κBβ degradation and subsequent nuclear translocation of NF-κB. This results in the transcriptional activation of proinflammatory mediators including NOS2, COX-2, MMPs, IL-1β and TNF-α, and inhibition of the expression of matrix associate proteins, aggrecan, collagen type II and TIMPs. Thin arrows indicate pathway regulated by IL-1β. Heavy arrows indicate points where CTS-H is as yet known to activate NF-κB signaling cascade.

Possible Homo sapiens genes, matched automatically to the figure's text: REL, NFKBIB, CHUK, NFKB1, NFKB2, RELB, RELA, TNFRSF1A, NOS2, IRF6, IKBKG, IL1B, NR2C2, IKBKB, NFKBIA, IL1A, IL1R1, TNF
